EC 2.4.1.346: phosphatidyl-myo-inositol dimannoside synthase

Other names: guanosine diphosphomannose-phosphatidyl-inositol alpha-mannosyltransferase
Class: Transferases (EC 2.-.-.-) > Glycosyltransferases (EC 2.4.-.-) > Hexosyltransferases (EC 2.4.1.-)
Reaction catalysed:
- a 1,2-diacyl-sn-glycero-3-phospho-[alpha-D-mannopyranosyl-(1<->6)-D-myo-inositol] + GDP-alpha-D-mannose = a 2,6-O-bis(alpha-D-mannopyranosyl)-1-phosphatidyl-1D-myo-inositol + GDP + H(+)
- a 1,2-diacyl-sn-glycero-3-phospho-[alpha-D-6-acyl-mannopyranosyl-(1<->6)-D-myo-inositol] + GDP-alpha-D-mannose = a 2-O-(alpha-D-mannosyl)-6-O-(6-O-acyl-alpha-D-mannosyl)-1-phosphatidyl-1D-myo-inositol + GDP + H(+)
Rhea reactions: a 1,2-diacyl-sn-glycero-3-phospho-[alpha-D-mannopyranosyl-(1<->6)-D-myo-inositol] + GDP-alpha-D-mannose = a 2,6-O-bis(alpha-D-mannopyranosyl)-1-phosphatidyl-1D-myo-inositol + GDP + H(+) (RHEA:52440); a 1,2-diacyl-sn-glycero-3-phospho-[alpha-D-6-acyl-mannopyranosyl-(1<->6)-D-myo-inositol] + GDP-alpha-D-mannose = a 2-O-(alpha-D-mannosyl)-6-O-(6-O-acyl-alpha-D-mannosyl)-1-phosphatidyl-1D-myo-inositol + GDP + H(+) (RHEA:52444)
Comments:
- The enzyme, found in Corynebacteriales, is involved in the biosynthesis of phosphatidyl-myo-inositol mannosides (PIMs).
Pathways recorded on its proteins:
- Phospholipid metabolism; phosphatidylinositol metabolism (4)

Swiss-Prot proteins (4 in 4 organisms):
- Corynebacterium glutamicum (strain ATCC 13032 / DSM 20300 / JCM 1318 / BCRC 11384 / CCUG 27702 / LMG 3730 / NBRC 12168 / NCIMB 10025 / NRRL B-2784 / 534): pimB (Q8NNK8)
- Mycobacterium tuberculosis (strain ATCC 25618 / H37Rv): pimB (P9WMZ3)
- Mycobacterium tuberculosis (strain CDC 1551 / Oshkosh): pimB (P9WMZ2)
- Mycolicibacterium smegmatis (strain ATCC 700084 / mc(2)155) (Mycobacterium smegmatis): pimB (A0R043)
